# stpA regulon

Organism: Escherichia coli str. K-12 substr. MG1655
Source: Abasy Atlas

Activated targets (11):
- casE (b2756), crRNA endonuclease: strong evidence
- casD (b2757), Cascade subunit D: strong evidence
- casA (b2760), Cascade subunit A: strong evidence
- casC (b2758), Cascade subunit C: strong evidence
- casB (b2759), Cascade subunit B: strong evidence
- cas1 (b2755), multifunctional nuclease: strong evidence
- malH, ncRNA: strong evidence
- cas2 (b2754), predicted endoribonuclease: strong evidence
- malF (b4033), maltose ABC transporter - membrane subunit: strong evidence
- malG (b4032), maltose ABC transporter - membrane subunit: strong evidence
- malE (b4034), maltose ABC transporter - periplasmic binding protein: strong evidence

Repressed targets (7):
- ygfA (b2912), 5-formyltetrahydrofolate cyclo-ligase: strong evidence
- leuO (b0076), LeuO DNA-binding transcriptional dual regulator: strong evidence
- bglB (b3721), 6-phospho-β-glucosidase B; cryptic: strong evidence
- bglG (b3723), BglG transcriptional antiterminator (monomer): strong evidence
- bglF (b3722), BglF: strong evidence
- b2911, ncRNA: strong evidence
- stpA (b2669), H-NS-like DNA-binding protein with RNA chaperone activity: strong evidence

Regulator gene: b2669, DNA-binding transcriptional repressor StpA with RNA chaperone activity
